KBTBD6 (Homo sapiens): relations recorded in Comparative Toxicogenomics Database
This database curates links between chemicals and genes. Its gene-to-gene pairs are inferred by rule, often only because both genes are linked to the same chemical, so the cited papers may not show a direct effect.

KBTBD6 has its expression controlled by EGF [PMID 24758408].
KBTBD6 is affected by 17beta-estradiol [PMID 24758408]; 2,3,7,8-tetrachlorodibenzodioxine [PMID 20106945, 21632981]; CGP 52608 [PMID 28238834]; Zinc deficiency [PMID 22171008]; aflatoxin B1 [PMID 27153756]; all-trans-retinoic acid [PMID 33167477]; atrazine [PMID 22378314]; benzo[a]pyrene [PMID 27901495]; cadmium atom [PMID 35301059]; cadmium dichloride [PMID 18560533]; cyclosporin A [PMID 25562108]; doxorubicin [PMID 29803840]; formaldehyde [PMID 20655997, 23649840, 27664576]; hydroquinone [PMID 31256213]; leflunomide [PMID 28988120]; methyl methanesulfonate [PMID 23649840]; methylmercury chloride [PMID 28001369]; pinosylvin [PMID 23333577]; quercetin [PMID 21632981]; sodium arsenite [PMID 21925251]; urethane [PMID 28818685]; valproic acid [PMID 23179753, 25979313, 28001369]; vanadyl sulfate [PMID 16330358].
KBTBD6 is in a complex with RORA.